Organism: Mycoplasma capricolum subsp. capricolum (strain California kid / ATCC 27343 / NCTC 10154)

Member: Phosphate acyltransferase, gene plsX (MCAP_0491), UniProt Q2SRZ9, EC 2.3.1.274
  a fatty acyl-[ACP] + phosphate = an acyl phosphate + holo-[ACP] [RHEA:42292]
  Location: Cytoplasm
  Evidence for the pathway: by sequence model
Member: Glycerol-3-phosphate acyltransferase, gene plsY (MCAP_0122), UniProt Q2SSZ9, EC 2.3.1.275
  an acyl phosphate + sn-glycerol 3-phosphate = a 1-acyl-sn-glycero-3-phosphate + phosphate [RHEA:34075]
  Location: Cell membrane; Multi-pass membrane protein
  Evidence for the pathway: by sequence model

Pathway: phospholipid metabolism (lipid metabolism) in Mycoplasma capricolum subsp. capricolum (strain California kid / ATCC 27343 / NCTC 10154).
